Cadmium
Potamopyrgus antipodarum, Comparative Toxicogenomics Database, MeSH D002104

Effects on cell and tissue processes:
- Cadmium results in increased cellular response to DNA damage stimulus, in Embryonic Structures (PMID 22717255)
